Curated chemical-gene interactions, Comparative Toxicogenomics Database
Organism: Electrophorus electricus

The compound results in decreased activity of protein:
- ACHE (PMID 37595776)

Compound: ethyl 4-nitrophenyl methylphosphonate (MeSH C042896)
